# L10_leader regulon

Organism: Streptococcus thermophilus CNRZ1066
Source: RegPrecise 3
Regulator type: RNA regulatory element
Size: 2 genes in 1 operons
Method: comparative genomics reconstruction; positions are relative to the first gene's start codon

Regulated operons:
- rplJ-rplL. Element: GGTTTGAAAAAAACT... at -167 (score 75). Genes: rplJ (str0536): LSU ribosomal protein L10p (P0); rplL (str0537): LSU ribosomal protein L7/L12 (P1/P2).

Biological process: Ribosome biogenesis
Regulator family: RF00557
Regulog: L10_leader - Streptococcaceae
